Organism: Mus musculus
EC: 2.5.1.18
Specific function: Functions as glutathione transferase (PubMed:25158856). Catalyzes conjugation of the glutathione (GSH) to artificial substrates 1-chloro-2,4-dinitrobenzene (CDNB) and p-nitrophenyl acetate (PubMed:25158856). Mitigates neuronal oxidative stress during normal postnatal development and in response to oxidative stresses probably through GSH antioxidant defense mechanism (PubMed:25158856). May play a role in EPS8 signaling. Binds glutathione (By similarity).
Domains: LANC_like (PF05147)

Associated metabolites
1-Chloro-2,4-dinitrobenzene

Pathways
Glutathione metabolism (map00480)

Gene Ontology
Biological process: regulation of neuron apoptotic process; carbohydrate metabolic process; regulation of oxidative stress-induced neuron death
Cellular component: plasma membrane; cytoplasm
Molecular function: low-density lipoprotein particle receptor binding; zinc ion binding; SH3 domain binding; glutathione transferase activity; glutathione binding

References
PMID 15489334, PMID 21183079, PMID 11474189, PMID 9714732, PMID 17305318, PMID 25158856

Protein: Glutathione S-transferase LANCL1 (gene LANCL1, UniProt O89112, HMDBP12168); also called 40 kDa erythrocyte membrane protein, LanC-like protein 1, p40